Pathway: polypeptide chain elongation
Organism: Borrelia garinii subsp. bavariensis (strain ATCC BAA-2496 / DSM 23469 / PBi) (Borreliella bavariensis)

Class: Protein biosynthesis

Member: Elongation factor P, gene efp (BG0217), UniProt Q662F0
  Location: Cytoplasm
  Function: Involved in peptide bond synthesis. Stimulates efficient translation and peptide-bond synthesis on native or reconstituted 70S ribosomes in vitro. Probably functions indirectly by altering the affinity of the ribosome for aminoacyl-tRNA, thus increasing their reactivity as acceptors for peptidyl transferase.
  Evidence for the pathway: by sequence model
